2,3-Dehydro-UWM6 + L-Isoleucine <=> Jadomycin A + CO2 + H2O
KEGG reaction R09344

## Equation
2,3-Dehydro-UWM6 + L-Isoleucine <=> Jadomycin A + CO2 + H2O

## Compounds
* H2O (C00001, H2O)
* CO2 (C00011, CO2)
* L-Isoleucine (C00407, C6H13NO2)
* 2,3-Dehydro-UWM6 (C18679, C19H16O5)
* Jadomycin A (C18680, C24H21NO6)

## Substrate-product pairs
* L-Isoleucine / Jadomycin A (RC02516)

## Pathways
* Biosynthesis of type II polyketide products (map01057)
* Biosynthesis of secondary metabolites (map01110)

## Comment
* multi-step reaction, JadFHG + JadK
* incomplete reaction
